2-(2-chloro-4-iodophenylamino)-N-cyclopropylmethoxy-3,4-difluorobenzamide
Homo sapiens, Comparative Toxicogenomics Database, MeSH C120227

2-(2-chloro-4-iodophenylamino)-N-cyclopropylmethoxy-3,4-difluorobenzamide results in increased expression of mRNA:
- CYP3A4, CYP3A5, CYP3A7 (PMID 24819614)
- TP73 (PMID 15031205)

2-(2-chloro-4-iodophenylamino)-N-cyclopropylmethoxy-3,4-difluorobenzamide results in increased expression of protein:
- AHR (PMID 15572374)
- CAV1 (PMID 19288272)
- SQSTM1 (PMID 31077745)

2-(2-chloro-4-iodophenylamino)-N-cyclopropylmethoxy-3,4-difluorobenzamide results in decreased phosphorylation of protein:
- MAPK1, MAPK3 (PMID 20117835)
- EGFR (PMID 16261397)

2-(2-chloro-4-iodophenylamino)-N-cyclopropylmethoxy-3,4-difluorobenzamide results in decreased activity of protein:
- MAPK1, MAPK3 (PMID 16239399)
- MAP2K1 (PMID 18393446)

2-(2-chloro-4-iodophenylamino)-N-cyclopropylmethoxy-3,4-difluorobenzamide results in decreased expression of protein modified form:
- MAPK1, MAPK3 (PMID 19288272)

2-(2-chloro-4-iodophenylamino)-N-cyclopropylmethoxy-3,4-difluorobenzamide results in increased cleavage of protein:
- CASP3 (PMID 16239399)

2-(2-chloro-4-iodophenylamino)-N-cyclopropylmethoxy-3,4-difluorobenzamide results in increased phosphorylation of protein:
- CTNNB1 (PMID 28163245)

2-(2-chloro-4-iodophenylamino)-N-cyclopropylmethoxy-3,4-difluorobenzamide results in decreased expression of protein:
- MMP1 (PMID 21742783)

2-(2-chloro-4-iodophenylamino)-N-cyclopropylmethoxy-3,4-difluorobenzamide results in decreased expression of mRNA:
- NR0B2 (PMID 24819614)

2-(2-chloro-4-iodophenylamino)-N-cyclopropylmethoxy-3,4-difluorobenzamide affects the expression of protein alternative form:
- TP73 (PMID 16467208)

Interactions in context:
- [Sorafenib co-treated with 2-(2-chloro-4-iodophenylamino)-N-cyclopropylmethoxy-3,4-difluorobenzamide] affects the localization of AIFM1 protein (PMID 20117835)
- 2-(2-chloro-4-iodophenylamino)-N-cyclopropylmethoxy-3,4-difluorobenzamide inhibits the reaction [nefazodone results in increased expression of ATF4 protein] (PMID 27613715)
- BRAF protein mutant form results in increased susceptibility to 2-(2-chloro-4-iodophenylamino)-N-cyclopropylmethoxy-3,4-difluorobenzamide (PMID 22815993)
- BRAF protein mutant form results in increased susceptibility to [2-(2-chloro-4-iodophenylamino)-N-cyclopropylmethoxy-3,4-difluorobenzamide co-treated with 2-(7-(3,4-dimethoxyphenyl)imidazo(1,2-c)pyrimidin-5-ylamino)nicotinamide] (PMID 22815993)
- [Sorafenib co-treated with 2-(2-chloro-4-iodophenylamino)-N-cyclopropylmethoxy-3,4-difluorobenzamide] results in increased cleavage of CASP3 protein (PMID 20117835)
- [Sorafenib co-treated with 2-(2-chloro-4-iodophenylamino)-N-cyclopropylmethoxy-3,4-difluorobenzamide] results in increased cleavage of CASP9 protein (PMID 20117835)
- 2-(2-chloro-4-iodophenylamino)-N-cyclopropylmethoxy-3,4-difluorobenzamide inhibits the reaction [Tretinoin results in increased expression of CD38 protein] (PMID 17077328)
- 2-(2-chloro-4-iodophenylamino)-N-cyclopropylmethoxy-3,4-difluorobenzamide inhibits the reaction [hydroxyflutamide results in increased phosphorylation of CDH1 protein] (PMID 28163245)
- 2-(2-chloro-4-iodophenylamino)-N-cyclopropylmethoxy-3,4-difluorobenzamide inhibits the reaction [hydroxyflutamide results in decreased phosphorylation of CDH2 protein] (PMID 28163245)
- 2-(2-chloro-4-iodophenylamino)-N-cyclopropylmethoxy-3,4-difluorobenzamide inhibits the reaction [Testosterone results in decreased phosphorylation of CDH2 protein] (PMID 28163245)
- 2-(2-chloro-4-iodophenylamino)-N-cyclopropylmethoxy-3,4-difluorobenzamide inhibits the reaction [hydroxyflutamide results in decreased phosphorylation of CTNNB1 protein] (PMID 28163245)
- 2-(2-chloro-4-iodophenylamino)-N-cyclopropylmethoxy-3,4-difluorobenzamide inhibits the reaction [Testosterone results in decreased phosphorylation of CTNNB1 protein] (PMID 28163245)
- 2-(2-chloro-4-iodophenylamino)-N-cyclopropylmethoxy-3,4-difluorobenzamide inhibits the reaction [nefazodone results in increased expression of DDIT3 protein] (PMID 27613715)
- 2-(2-chloro-4-iodophenylamino)-N-cyclopropylmethoxy-3,4-difluorobenzamide inhibits the reaction [nefazodone results in increased expression of EIF2A protein modified form] (PMID 27613715)
- 2-(2-chloro-4-iodophenylamino)-N-cyclopropylmethoxy-3,4-difluorobenzamide inhibits the reaction [Tretinoin results in increased expression of ITGAM protein] (PMID 17077328)
- 2-(2-chloro-4-iodophenylamino)-N-cyclopropylmethoxy-3,4-difluorobenzamide inhibits the reaction [Prodigiosin results in increased expression of and results in increased phosphorylation of JUN protein] (PMID 31077745)
- 2-(2-chloro-4-iodophenylamino)-N-cyclopropylmethoxy-3,4-difluorobenzamide results in decreased expression of and results in decreased phosphorylation of JUN protein (PMID 31077745)
- 2-(2-chloro-4-iodophenylamino)-N-cyclopropylmethoxy-3,4-difluorobenzamide inhibits the reaction [Leflunomide results in increased phosphorylation of MAPK1 protein] (PMID 28988120)
- 2-(2-chloro-4-iodophenylamino)-N-cyclopropylmethoxy-3,4-difluorobenzamide inhibits the reaction [Plant Extracts results in increased phosphorylation of MAPK1 protein] (PMID 24646717)
- 2-(2-chloro-4-iodophenylamino)-N-cyclopropylmethoxy-3,4-difluorobenzamide inhibits the reaction [Prodigiosin results in increased expression of and results in increased phosphorylation of MAPK1 protein] (PMID 31077745)
- 2-(2-chloro-4-iodophenylamino)-N-cyclopropylmethoxy-3,4-difluorobenzamide inhibits the reaction [Sertraline results in increased phosphorylation of MAPK1 protein] (PMID 24194395)
- 2-(2-chloro-4-iodophenylamino)-N-cyclopropylmethoxy-3,4-difluorobenzamide inhibits the reaction [Tetradecanoylphorbol Acetate results in increased activity of MAPK1 protein] (PMID 11728381)
- [7-hydroxystaurosporine co-treated with 2-(2-chloro-4-iodophenylamino)-N-cyclopropylmethoxy-3,4-difluorobenzamide] results in decreased phosphorylation of MAPK1 protein (PMID 16319524)
- 2-(2-chloro-4-iodophenylamino)-N-cyclopropylmethoxy-3,4-difluorobenzamide inhibits the reaction [Leflunomide results in increased phosphorylation of MAPK3 protein] (PMID 28988120)
- 2-(2-chloro-4-iodophenylamino)-N-cyclopropylmethoxy-3,4-difluorobenzamide inhibits the reaction [Plant Extracts results in increased phosphorylation of MAPK3 protein] (PMID 24646717)
- 2-(2-chloro-4-iodophenylamino)-N-cyclopropylmethoxy-3,4-difluorobenzamide inhibits the reaction [Prodigiosin results in increased expression of and results in increased phosphorylation of MAPK3 protein] (PMID 31077745)
- 2-(2-chloro-4-iodophenylamino)-N-cyclopropylmethoxy-3,4-difluorobenzamide inhibits the reaction [Tetradecanoylphorbol Acetate results in increased activity of MAPK3 protein] (PMID 11728381)
- [7-hydroxystaurosporine co-treated with 2-(2-chloro-4-iodophenylamino)-N-cyclopropylmethoxy-3,4-difluorobenzamide] results in decreased phosphorylation of MAPK3 protein (PMID 16319524)
- MCL1 protein results in decreased susceptibility to [Sorafenib co-treated with 2-(2-chloro-4-iodophenylamino)-N-cyclopropylmethoxy-3,4-difluorobenzamide] (PMID 20117835)
- [Sorafenib co-treated with 2-(2-chloro-4-iodophenylamino)-N-cyclopropylmethoxy-3,4-difluorobenzamide] results in decreased expression of MCL1 mRNA (PMID 20117835)
- [Sorafenib co-treated with 2-(2-chloro-4-iodophenylamino)-N-cyclopropylmethoxy-3,4-difluorobenzamide] results in decreased expression of MCL1 protein (PMID 20117835)
- [7-hydroxystaurosporine co-treated with 2-(2-chloro-4-iodophenylamino)-N-cyclopropylmethoxy-3,4-difluorobenzamide] results in decreased expression of MKI67 protein (PMID 16319524)
- 2-(2-chloro-4-iodophenylamino)-N-cyclopropylmethoxy-3,4-difluorobenzamide inhibits the reaction [Plant Extracts results in increased activity of NFE2L2 protein] (PMID 24646717)
- 2-(2-chloro-4-iodophenylamino)-N-cyclopropylmethoxy-3,4-difluorobenzamide inhibits the reaction [[Plant Extracts results in increased activity of NFE2L2 protein] which results in increased expression of NQO1 mRNA] (PMID 24646717)
- [7-hydroxystaurosporine co-treated with 2-(2-chloro-4-iodophenylamino)-N-cyclopropylmethoxy-3,4-difluorobenzamide] results in decreased expression of PECAM1 protein (PMID 16319524)
- 2-(2-chloro-4-iodophenylamino)-N-cyclopropylmethoxy-3,4-difluorobenzamide inhibits the reaction [Tretinoin results in increased expression of RARB mRNA] (PMID 17077328)
- 2-(2-chloro-4-iodophenylamino)-N-cyclopropylmethoxy-3,4-difluorobenzamide inhibits the reaction [[[Colforsin co-treated with Rolipram] results in increased abundance of Cyclic AMP] which results in increased expression of SOCS3 protein] (PMID 23782265)
- 2-(2-chloro-4-iodophenylamino)-N-cyclopropylmethoxy-3,4-difluorobenzamide inhibits the reaction [Prodigiosin results in increased expression of SQSTM1 protein] (PMID 31077745)
- [Arsenic Trioxide co-treated with 2-(2-chloro-4-iodophenylamino)-N-cyclopropylmethoxy-3,4-difluorobenzamide] promotes the reaction [TP73 protein binds to TP53AIP1 promoter] (PMID 15031205)
- [Arsenic Trioxide co-treated with 2-(2-chloro-4-iodophenylamino)-N-cyclopropylmethoxy-3,4-difluorobenzamide] results in increased expression of TP53AIP1 mRNA (PMID 15031205)
- [Arsenic Trioxide co-treated with 2-(2-chloro-4-iodophenylamino)-N-cyclopropylmethoxy-3,4-difluorobenzamide] results in increased expression of TP53AIP1 protein (PMID 16467208)
- 2-(2-chloro-4-iodophenylamino)-N-cyclopropylmethoxy-3,4-difluorobenzamide inhibits the reaction [Arsenic Trioxide results in increased expression of TP73 protein alternative form] (PMID 16467208)
- 2-(2-chloro-4-iodophenylamino)-N-cyclopropylmethoxy-3,4-difluorobenzamide results in increased phosphorylation of and results in increased activity of TP73 protein (PMID 15031205)

Effects on cell and tissue processes:
- [2-(2-chloro-4-iodophenylamino)-N-cyclopropylmethoxy-3,4-difluorobenzamide co-treated with Arsenic Trioxide] results in increased apoptotic process, in Bone Marrow (PMID 16467208)
- [[2-(2-chloro-4-iodophenylamino)-N-cyclopropylmethoxy-3,4-difluorobenzamide co-treated with Arsenic Trioxide] results in increased apoptotic process] which results in increased expression of TP53AIP1, in Bone Marrow (PMID 16467208)
- 2-(2-chloro-4-iodophenylamino)-N-cyclopropylmethoxy-3,4-difluorobenzamide promotes the reaction [Arsenic Trioxide results in increased apoptotic process], in Bone Marrow (PMID 16467208)
- 2-(2-chloro-4-iodophenylamino)-N-cyclopropylmethoxy-3,4-difluorobenzamide promotes the reaction [Arsenic Trioxide results in increased apoptotic process], in K562 Cells (PMID 15031205)
- 2-(2-chloro-4-iodophenylamino)-N-cyclopropylmethoxy-3,4-difluorobenzamide promotes the reaction [Arsenic Trioxide results in increased apoptotic process], in Granulocyte Precursor Cells, Cell Line, Tumor (PMID 15031205)
- [2-(2-chloro-4-iodophenylamino)-N-cyclopropylmethoxy-3,4-difluorobenzamide promotes the reaction [Arsenic Trioxide results in increased apoptotic process]] which results in increased expression of TP53AIP1, in Bone Marrow (PMID 16467208)
- 2-(2-chloro-4-iodophenylamino)-N-cyclopropylmethoxy-3,4-difluorobenzamide results in increased apoptotic process, in Neurons, Cell Line, Tumor (PMID 16239399)
- 2-(2-chloro-4-iodophenylamino)-N-cyclopropylmethoxy-3,4-difluorobenzamide results in increased apoptotic process, in Schwann Cells, Cell Line, Tumor (PMID 16239399)
- 2-(2-chloro-4-iodophenylamino)-N-cyclopropylmethoxy-3,4-difluorobenzamide results in increased apoptotic process, in Schwann Cells, Cells, Cultured (PMID 16239399)
- MCL1 protein inhibits the reaction [[Sorafenib co-treated with 2-(2-chloro-4-iodophenylamino)-N-cyclopropylmethoxy-3,4-difluorobenzamide] results in increased apoptotic process], in B-Lymphocytes, Cell Line, Tumor (PMID 20117835)
- [Sorafenib co-treated with 2-(2-chloro-4-iodophenylamino)-N-cyclopropylmethoxy-3,4-difluorobenzamide] results in increased apoptotic process, in B-Lymphocytes, Cell Line, Tumor (PMID 20117835)
- 2-(2-chloro-4-iodophenylamino)-N-cyclopropylmethoxy-3,4-difluorobenzamide promotes the reaction [Leflunomide results in decreased ATP biosynthetic process], in Hep G2 Cells (PMID 28988120)
- 2-(2-chloro-4-iodophenylamino)-N-cyclopropylmethoxy-3,4-difluorobenzamide results in decreased cell cycle, in Schwann Cells, Cell Line, Tumor (PMID 16239399)
- 2-(2-chloro-4-iodophenylamino)-N-cyclopropylmethoxy-3,4-difluorobenzamide results in decreased cell cycle, in Neurons, Cell Line, Tumor (PMID 16239399)
- 2-(2-chloro-4-iodophenylamino)-N-cyclopropylmethoxy-3,4-difluorobenzamide inhibits the reaction [nefazodone results in increased cell death], in Hep G2 Cells (PMID 27613715)
- 2-(2-chloro-4-iodophenylamino)-N-cyclopropylmethoxy-3,4-difluorobenzamide promotes the reaction [7-hydroxystaurosporine results in increased cell death], in Breast, Cell Line, Tumor (PMID 16319524)
- 2-(2-chloro-4-iodophenylamino)-N-cyclopropylmethoxy-3,4-difluorobenzamide results in increased cell death, in Breast, Cell Line, Tumor (PMID 16319524)
- [7-hydroxystaurosporine co-treated with 2-(2-chloro-4-iodophenylamino)-N-cyclopropylmethoxy-3,4-difluorobenzamide] results in increased cell death, in Cells (PMID 16319524)
- 7-hydroxystaurosporine promotes the reaction [2-(2-chloro-4-iodophenylamino)-N-cyclopropylmethoxy-3,4-difluorobenzamide results in increased cell death], in Breast, Cell Line, Tumor (PMID 16319524)
- 2-(2-chloro-4-iodophenylamino)-N-cyclopropylmethoxy-3,4-difluorobenzamide results in decreased cell population proliferation, in Schwann Cells, Cell Line, Tumor (PMID 16239399)
- 2-(2-chloro-4-iodophenylamino)-N-cyclopropylmethoxy-3,4-difluorobenzamide results in decreased cell population proliferation, in Neurons, Cell Line, Tumor (PMID 16239399)
- [7-hydroxystaurosporine co-treated with 2-(2-chloro-4-iodophenylamino)-N-cyclopropylmethoxy-3,4-difluorobenzamide] results in decreased cell population proliferation, in Cells (PMID 16319524)
- [BRAF protein mutant form results in increased susceptibility to [2-(2-chloro-4-iodophenylamino)-N-cyclopropylmethoxy-3,4-difluorobenzamide co-treated with 2-(7-(3,4-dimethoxyphenyl)imidazo(1,2-c)pyrimidin-5-ylamino)nicotinamide]] which results in decreased cellular metabolic process, in HT29 Cells (PMID 22815993)
- [BRAF protein mutant form results in increased susceptibility to 2-(2-chloro-4-iodophenylamino)-N-cyclopropylmethoxy-3,4-difluorobenzamide] which affects mitotic cell cycle process, in HT29 Cells (PMID 22815993)
- [[BRAF protein mutant form results in increased susceptibility to 2-(2-chloro-4-iodophenylamino)-N-cyclopropylmethoxy-3,4-difluorobenzamide] which affects mitotic cell cycle process] which results in increased mitotic G1 phase, in HT29 Cells (PMID 22815993)
- 2-(2-chloro-4-iodophenylamino)-N-cyclopropylmethoxy-3,4-difluorobenzamide inhibits the reaction [Plant Extracts affects positive regulation of ERK1 and ERK2 cascade], in Hep G2 Cells (PMID 24646717)
- 2-(2-chloro-4-iodophenylamino)-N-cyclopropylmethoxy-3,4-difluorobenzamide inhibits the reaction [Quercetin results in decreased positive regulation of G1/S transition of mitotic cell cycle], in Myeloid Progenitor Cells, Cell Line, Tumor (PMID 25293876)
